Regulon: SCO3571 regulon
Species: Streptomyces coelicolor A3(2)
Database: Abasy Atlas

Activated targets (11):
- SCO3229, 4-hydroxyphenylpyruvic acid dioxygenase: weak evidence
- SCO5261: weak evidence
- SCO6271: weak evidence
- SCO6429: weak evidence
- SCO3230, CDA peptide synthetase I: weak evidence
- SCO6272: weak evidence
- SCO6275: weak evidence
- SCO4921: weak evidence
- SCO3217, transcriptional regulator: weak evidence
- actII-4 (SCO5085), actinorhodin cluster activator protein: weak evidence
- pckG (SCO4979): weak evidence

Repressed targets (3):
- cyc1 (SCO5222): weak evidence
- SCO5223: weak evidence
- nuoA (SCO4562): weak evidence

Targets with no stated sign (7):
- SCO6276, secreted protein: weak evidence
- SCO1273: weak evidence
- SCO6283: weak evidence
- SCO6282, 3-oxoacyl-[acyl-carrier protein] reductase: weak evidence
- SCO5881, response regulator: weak evidence
- actII-3 (SCO5084), hypothetical protein: weak evidence
- SCO0381: weak evidence
